Reaction: alpha,alpha-trehalose 6-phosphate (MNXM448) [side 1] = alpha,alpha-trehalose 6-phosphate (MNXM448) [side 2]
Mass and charge balanced. Transport between compartments.

The same reaction in each source database:
- BiGG: Alpha,alpha'-Trehalose 6-phosphate [model boundary] = Alpha,alpha'-Trehalose 6-phosphate [extracellular]
- BiGG: Alpha,alpha'-Trehalose 6-phosphate [cytosol] = Alpha,alpha'-Trehalose 6-phosphate [extracellular]

Names: Alpha,alpha'-Trehalose 6-phosphate exchange; Alpha,alpha'-Trehalose 6-phosphate transport (transport mechanism unknown - evidence from biolog data)

Source identifiers: BiGG EX_tre6p_e, BiGG TRE6P_Et
MetaNetX MNXR157161
